EC 6.2.1.1: acetate-CoA ligase (BRENDA) (part 1 of 5)
Reaction: ATP + acetate + CoA = AMP + diphosphate + acetyl-CoA
Class: Ligases > Forming carbon-sulfur bonds > Acid-thiol ligases
Synonyms: ACAS, ACD, AceCS, AceCS1, AceCS2, Acetate thiokinase, Acetate--CoA ligase, acetate:CoA ligase (AMP-forming), Acetic thiokinase, Acetyl activating enzyme, Acetyl CoA ligase, Acetyl CoA synthase, acetyl coenzyme A synthase/carbon monoxide dehydrogenase, Acetyl coenzyme A synthetase, Acetyl-CoA synthase, Acetyl-CoA synthetase, acetyl-CoA synthetase 2, Acetyl-coenzyme A synthase, acetyl-coenzyme A synthase/carbon monoxide dehydrogenase, acetyl-coenzyme A synthetase, ACS, ACS/CODH, ACS1, Acs2p, AcsA, Acyl-activating enzyme, adenosine monophosphate-forming acetyl-CoA synthetase, ADP-forming acetyl-CoA synthetase, AF-ACS2, AMP-dependent ACS, AMP-forming acetyl coenzyme A synthetase, AMP-forming acetyl-CoA synthetase, carbon monoxide dehydrogenase/acety-coenzyme A synthase, carbon monoxide dehydrogenase/acetyl-CoA synthase, CODH/ACS, More, MT-ACS1, mtCODH/ACS, Mthe_1194, Short chain fatty acyl-CoA synthetase, Short-chain acyl-coenzyme A synthetase, Synthetase, acetyl coenzyme A
BRENDA pathways: acetate fermentation; acetyl CoA biosynthesis; alanine metabolism; isoleucine metabolism; lipid metabolism; octane oxidation; propanol degradation
KEGG pathways: Biosynthesis of secondary metabolites; Butanoate metabolism; Glycolysis / Gluconeogenesis; Glyoxylate and dicarboxylate metabolism; Methane metabolism; Microbial metabolism in diverse environments; Propanoate metabolism; Pyruvate metabolism
MetaCyc pathways: 2-methylcitrate cycle I; 2-methylcitrate cycle II; 6-gingerol analog biosynthesis (engineered); L-isoleucine biosynthesis IV; L-isoleucine biosynthesis V; acetate and ATP formation from acetyl-CoA II; acetate and ATP formation from acetyl-CoA III; acetate conversion to acetyl-CoA; acrylate degradation II; adlupulone and adhumulone biosynthesis; beta-alanine biosynthesis II; cannabinoid biosynthesis; chitin deacetylation; cis-geranyl-CoA degradation; colupulone and cohumulone biosynthesis; ethanol degradation II; ethanol degradation III; ethanol degradation IV; lupulone and humulone biosynthesis; methoxylated aromatic compound degradation II; octane oxidation; pyruvate fermentation to acetate III; reductive glycine pathway of autotrophic CO2 fixation

Patel, S.S.; Walt, D.R. Substrate specificity of acetyl coenzyme A synthetase (1987), J. Biol. Chem., 262, 7132-7134.
Organisms: Saccharomyces cerevisiae
Substrates and products: ATP + 3-bromopropanoate + CoA -> AMP + diphosphate + 3-bromopropanoyl-CoA; ATP + 3-chloropropanoate + CoA -> AMP + diphosphate + 3-chloropropanoyl-CoA; ATP + acetate + CoA -> AMP + diphosphate + acetyl-CoA; ATP + acrylate + CoA -> AMP + diphosphate + acryloyl-CoA; ATP + fluoroacetate + CoA -> AMP + diphosphate + fluoroacetyl-CoA; ATP + methacrylic acid + CoA -> AMP + diphosphate + methacryloyl-CoA; ATP + propanoate + CoA -> AMP + diphosphate + propanoyl-CoA; ATP + propionate + CoA -> AMP + diphosphate + propionyl-CoA
KM: 0.513 mM for acetate; 8.3 mM for propanoate; 31.2 mM for fluoroacetate
Specific activity: 1.241 µmol/min/mg
Source tissue: commercial preparation (Sigma and Boehringer Mannheim)

Connerton, I.F.; Fincham, J.R.; Sandeman, R.A.; Hynes, U.K. Comparison and cross-species expression of the acetyl-CoA synthetase genes of the Ascomycete fungi, Aspergillus nidulans and Neurospora crassa (1990), Mol. Microbiol., 4, 451-460.
Organisms: Aspergillus nidulans, Neurospora crassa
Substrates and products: ATP + acetate + CoA -> AMP + diphosphate + acetyl-CoA [Aspergillus nidulans, Neurospora crassa]

Kohler, H.P.; Zehnder, A.J.B. Carbon monoxide dehydrogenase and acetate thiokinase in Methanothrix soehngenii (1984), FEMS Microbiol. Lett., 21, 287-292.
Organisms: Methanothrix soehngenii
Natural substrates and products: ATP + acetate + CoA -> ? (enzyme plays an important role in the oxidative part of the aceticlastic reaction)
Substrates and products: ATP + acetate + CoA -> AMP + diphosphate + acetyl-CoA
pH optimum: 8.5
pH range: 6-10.5 (6: about 50% of maximal activity, 10.5: about 60% of activity maximum)

Maruyama, K. Short-chain acyl-coenzyme A synthetase in Rhodopseudomonas sphaeroides (1982), J. Biochem., 91, 725-730.
Organisms: Cereibacter sphaeroides
Substrates and products: ATP + acetate + CoA -> AMP + diphosphate + acetyl-CoA; ATP + acrylate + CoA -> AMP + diphosphate + acryloyl-CoA; ATP + propanoate + CoA -> AMP + diphosphate + propanoyl-CoA
Metals and ions: Ca2+ (10 mM, can replace Mg2+ in activation, with 30% of the efficiency relative to Mg2+); Mg2+ (required); Mn2+ (10 mM, 90% of the activation relative to Mg2+)
KM: 0.37 mM for acetate; 3.1 mM for propanoate; 5.26 mM for Acrylate
pH optimum: 8.5
Storage: -20°C, 0.2 mM DTT, stable for at least one month

Frenkel, E.P.; Kitchens, R.L. Acetyl-CoA synthetase from baker¦s yeast (Saccharomyces cerevisiae) (1981), Methods Enzymol., 71, 317-324.
Organisms: Saccharomyces cerevisiae
Reaction and mechanism: ATP + acetate + CoA = AMP + diphosphate + acetyl-CoA (ordered bi uni uni bi ping-pong mechanism with ordered substrate addition and release)
Substrates and products: ATP + acetate + CoA -> AMP + diphosphate + acetyl-CoA; ATP + acrylate + CoA -> AMP + diphosphate + acryloyl-CoA; ATP + propanoate + CoA -> AMP + diphosphate + propanoyl-CoA
Metals and ions: Mg2+ (required); Mg2+ (Km: 4.0 mM); Mn2+ (10 mM, 38% of the activity relative to Mg2+. Progressive inactivation of the enzyme by MnCl2 is not reversible by subsequent addition of MgCl2)
Inhibitors (-): bicarbonate; Cl-; monovalent cations (at 200 mM); SO42-
KM: 0.035 mM for CoA; 0.28 mM for acetate; 1.2 mM for ATP; 10 mM for propanoate; 17 mM for Acrylate
Subunits: x * 78000, SDS-PAGE
Molecular weight: 78000 Da (x * 78000, SDS-PAGE); 151000 Da (sedimentation equilibrium analysis)
pH range: 6.8-8.8 (about 50% of maximal activity at pH 6.8 and 8.8); 7.3-8.1 (90% of maximal activity at pH 7.3 and 8.1)
Storage: -20°C, 0.5 M potassium phosphate, pH 7.5, 7 mM 2-mercaptoethanol and 0.5 mM EDTA, protein concentration above 5 mg/ml, no loss of activity after 6 months

Oberlies, G.; Fuchs, G.; Thauer, R.K. Acetate thiokinase and the assimilation of acetate in Methanobacterium thermoautotrophicum (1980), Arch. Microbiol., 128, 248-252.
Organisms: Methanothermobacter thermautotrophicus
Protein: specific activity of the enzyme is high in cells grown with limited H2 and CO2 supply. It is low in exponentially grown cells
Natural substrates and products: acetate thiokinase is not involved in autotrophic CO2 fixation
Substrates and products: ATP + acetate + CoA -> AMP + diphosphate + acetyl-CoA
Inhibitors (-): P1,P5-di(adenosine-5)pentaphosphate (inhibits ADP formation)
KM: 0.04 mM for acetate; 0.05 mM for CoA (value above 0.05 mM)
pH optimum: 8.2

Satyanarayana, T.; Chervenka, C.H.; Klein, H.P. Subunit specificity of the two acetyl-CoA synthetases of yeast as revealed by an immunological approach (1980), Biochim. Biophys. Acta, 614, 601-606.
Organisms: Saccharomyces cerevisiae, Saccharomyces cerevisiae LK2G12
Protein: different isoenzymes are elaborated under aerobic and nonaerobic conditions [Saccharomyces cerevisiae]
Substrates and products: ATP + acetate + CoA -> AMP + diphosphate + acetyl-CoA [Saccharomyces cerevisiae, Saccharomyces cerevisiae LK2G12]
Inhibitors (-): antiserum prepared against the aerobic isoenzyme inhibits the homologous enzyme activity but shows no effect on nonaerobic acetyl-CoA synthetase activity [Saccharomyces cerevisiae]
Subunits: x * 80500, SDS-PAGE, aerobic isoenzyme [Saccharomyces cerevisiae]
Molecular weight: 80500 Da (x * 80500, SDS-PAGE, aerobic isoenzyme) [Saccharomyces cerevisiae]

Scaife, J.R.; Tichivangana, J.Z. Short chain acyl-CoA synthetase in ovine rumen epithelium (1980), Biochim. Biophys. Acta, 619, 445-450.
Organisms: Ovis aries
Substrates and products: ATP + acetate + CoA -> AMP + diphosphate + acetyl-CoA; ATP + butyrate + CoA -> AMP + diphosphate + butyryl-CoA; ATP + propanoate + CoA -> AMP + diphosphate + propanoyl-CoA
Inhibitors (-): Butyrate (propanoate-CoA formation); propanoate (butyryl-CoA formation)
KM: 5.7 mM for acetate; 6.8 mM for Butyrate; 10.5 mM for propanoate
Source tissue: rumen epithelium
Storage: -20°C, stable for several months
Purification: partial

Woodnutt, G.; Parker, D.S. Rabbit liver acetyl-CoA synthetase (1978), Biochem. J., 175, 757-759.
Organisms: Oryctolagus cuniculus
Substrates and products: ATP + acetate + CoA -> AMP + diphosphate + acetyl-CoA (specific for acetate, no activity with other short-chain fatty acids)
KM: 0.12 mM for CoA; 1.9 mM for ATP; 2.61 mM for acetate
Localisation: cytosol
Source tissue: liver

Frenkel, E.P.; Kitchens, R.L. Purification and properties of acetyl coenzyme A synthetase from baker¦s yeast (1977), J. Biol. Chem., 252, 504-507.
Organisms: Saccharomyces cerevisiae
Substrates and products: ATP + acetate + CoA -> AMP + diphosphate + acetyl-CoA; ATP + acrylate + CoA -> AMP + diphosphate + acryloyl-CoA; ATP + propanoate + CoA -> AMP + diphosphate + propanoyl-CoA
Metals and ions: Mg2+ (required); Mg2+ (Km: 4.0 mM)
KM: 0.035 mM for CoA; 0.28 mM for acetate; 1.2 mM for ATP; 10 mM for propanoate; 17 mM for Acrylate
Subunits: x * 78000, SDS-PAGE
Molecular weight: 78000 Da (x * 78000, SDS-PAGE); 151000 Da (sedimentation equilibrium analysis)
pH optimum: 7.6
pH range: 6.8-8.8 (about 50% of maximal activity at pH 6.8 and 8.8); 7.3-8.1 (90% of maximal activity at pH 7.3 and 8.1)
Stability: ATP and AMP stabilize; freezing and thawing causes loss of activity; storage stability is enhanced by high salt and protein concentration

O'Sullivan, J.; Ettlinger, L. Characterization of the acetyl-CoA synthetase of Acetobacter aceti (1976), Biochim. Biophys. Acta, 450, 410-417.
Organisms: Acetobacter aceti
Protein: strain ATCC 8554
Substrates and products: ATP + acetate + CoA -> AMP + diphosphate + acetyl-CoA (highly specific for ATP); ATP + acrylate + CoA -> AMP + diphosphate + acryloyl-CoA; ATP + butyrate + CoA -> AMP + diphosphate + butyryl-CoA (no activity); ATP + propanoate + CoA -> AMP + diphosphate + propanoyl-CoA
Metals and ions: K+ (absolute requirement for a monovalent cation, stimulates, Km: 14.3 mM, inhibition above 0.1 M); Mg2+ (required); Mg2+ (Km: 0.9 mM); Mg2+ (inhibition above 7 mM); Mn2+ (5 mM, 94% of the activation relative to Mg2+); Na+ (absolute requirement for a monovalent cation, poor activator, Km: 33 mM, no inhibition at higher concentrations); NH4+ (absolute requirement for a monovalent cation, stimulates, Km: 14.3 mM, inhibition above 0.1 M)
Inhibitors (-): adenylate; AMP; diphosphate (poor); erythrose 4-phosphate; glyceraldehyde 3-phosphate (weak); glyoxylate; Xylulose 5-phosphate
KM: 0.104 mM for CoA; 0.25 mM for acetate; 0.36 mM for ATP; 9 mM for propanoate
Specific activity: 3.5 µmol/min/mg
Subunits: monomer (x * 77000, SDS-PAGE)
Molecular weight: 60000 Da (gel filtration); 77000 Da (x * 77000, SDS-PAGE)
pH optimum: 7.6
Stability: denatured upon freezing
Storage: 4°C, 0.1 M buffer, pH 7.5, 3 mM mercaptoethanol, stable for several weeks

Satyanarayana, T.; Klein, H.P. Studies on the aerobic acetyl-coenzyme A synthetase of Saccharomyces cerevisiae: purification, crystallization, and physical properties of the enzyme (1976), Arch. Biochem. Biophys., 174, 480-490.
Organisms: Saccharomyces cerevisiae, Saccharomyces cerevisiae LK2G12
Substrates and products: ATP + acetate + CoA -> AMP + diphosphate + acetyl-CoA [Saccharomyces cerevisiae, Saccharomyces cerevisiae LK2G12]
Inhibitors (-): palmitoyl-CoA [Saccharomyces cerevisiae]
Subunits: trimer (3 * 82500-83500, SDS-PAGE) [Saccharomyces cerevisiae]
Molecular weight: 250000 Da (low speed sedimentation without reaching equilibrium) [Saccharomyces cerevisiae]; 251200 Da (gel filtration) [Saccharomyces cerevisiae]; 261800 Da (ultracentrifugal studies, sedimentation equilibrium absorption optics) [Saccharomyces cerevisiae]

Reijnierse, G.L.A.; Veldstra, H.; Van den Berg, C.J. Short-chain fatty acid synthesis in brain. Subcellular localization and changes during development (1975), Biochem. J., 152, 477-484.
Organisms: Rattus norvegicus
Substrates and products: ATP + acetate + CoA -> AMP + diphosphate + acetyl-CoA
Localisation: mitochondrion
Source tissue: brain

Londesborough, J.C.; Webster, L.T. Fatty acyl-CoA synthetases (1974), The Enzymes, 3rd Ed. (Boyer, P. D. , ed. ), 10, 469-488.
Organisms: Aspergillus niger, Bos taurus, Euglena gracilis, Oryctolagus cuniculus, Rattus norvegicus
Substrates and products: ATP + acetate + CoA -> AMP + diphosphate + acetyl-CoA [Rattus norvegicus, Oryctolagus cuniculus, Euglena gracilis, Aspergillus niger]; ATP + acetate + CoA -> AMP + diphosphate + acetyl-CoA (neither glutathione nor pantetheine can substitute for CoA as acyl acceptor) [Bos taurus]; ATP + acetate + seleno-CoA -> AMP + diphosphate + acetyl-seleno-CoA [Bos taurus]; ATP + acrylate + CoA -> AMP + diphosphate + acryloyl-CoA [Bos taurus]; ATP + butyrate + CoA -> AMP + diphosphate + butyryl-CoA (isobutyrate) [Bos taurus]; ATP + fluoroacetate + CoA -> AMP + diphosphate + fluoroacetyl-CoA [Bos taurus]; ATP + propanoate + CoA -> AMP + diphosphate + propanoyl-CoA [Bos taurus]; dATP + acetate + CoA -> dAMP + diphosphate + acetyl-CoA (70% of the activity relative to ATP) [Bos taurus]; enzyme catalyzes acetate-dependent ATP-diphosphate exchange [Bos taurus]
Metals and ions: Ca2+ (two types of divalent metal ion requirement, 1. Mg2+, Mn2+, Fe2+, Co2+ or Ca2+ required for the formation of the enzyme-bound acetyl adenylate, 2. Ni2+, Cd2+, Fe2+ or Cu2+ required for adenylate binding) [Bos taurus]; Cd2+ (two types of divalent metal ion requirement, 1. Mg2+, Mn2+, Fe2+, Co2+ or Ca2+ required for the formation of the enzyme-bound acetyl adenylate, 2. Ni2+, Cd2+, Fe2+ or Cu2+ required for adenylate binding) [Bos taurus]; Co2+ (two types of divalent metal ion requirement, 1. Mg2+, Mn2+, Fe2+, Co2+ or Ca2+ required for the formation of the enzyme-bound acetyl adenylate, 2. Ni2+, Cd2+, Fe2+ or Cu2+ required for adenylate binding) [Bos taurus]; Cu2+ (two types of divalent metal ion requirement, 1. Mg2+, Mn2+, Fe2+, Co2+ or Ca2+ required for the formation of the enzyme-bound acetyl adenylate, 2. Ni2+, Cd2+, Fe2+ or Cu2+ required for adenylate binding) [Bos taurus]; Fe2+ (two types of divalent metal ion requirement, 1. Mg2+, Mn2+, Fe2+, Co2+ or Ca2+ required for the formation of the enzyme-bound acetyl adenylate, 2. Ni2+, Cd2+, Fe2+ or Cu2+ required for adenylate binding) [Bos taurus]; K+ (activates, absolute requirement for certain monovalent cations, no inhibition at high concentrations) [Bos taurus]; Li+ (activation at 5-8 mM, absolute requirement for certain monovalent cations, inhibition above 10 mM) [Bos taurus]; Mg2+ (required) [Bos taurus]; Mg2+ (two types of divalent metal ion requirement, 1. Mg2+, Mn2+, Fe2+, Co2+ or Ca2+ required for the formation of the enzyme-bound acetyl adenylate, 2. Ni2+, Cd2+, Fe2+ or Cu2+ required for adenylate binding) [Bos taurus]; Mn2+ (two types of divalent metal ion requirement, 1. Mg2+, Mn2+, Fe2+, Co2+ or Ca2+ required for the formation of the enzyme-bound acetyl adenylate, 2. Ni2+, Cd2+, Fe2+ or Cu2+ required for adenylate binding) [Bos taurus]; Na+ (activation at 5-8 mM, absolute requirement for certain monovalent cations, inhibition above 10 mM) [Bos taurus]; NH4+ (activates, absolute requirement for certain monovalent cations, no inhibition at high concentrations) [Bos taurus]; Ni2+ (two types of divalent metal ion requirement, 1. Mg2+, Mn2+, Fe2+, Co2+ or Ca2+ required for the formation of the enzyme-bound acetyl adenylate, 2. Ni2+, Cd2+, Fe2+ or Cu2+ required for adenylate binding) [Bos taurus]; Rb+ (activates, absolute requirement for certain monovalent cations, no inhibition at high concentrations) [Bos taurus]; Tris (activates, absolute requirement for certain monovalent cations, no inhibition at high concentrations) [Bos taurus]
Activators (+): acetate (required for ATP-diphosphate exchange) [Bos taurus]
Inhibitors (-): seleno-CoA (competitive to CoA) [Bos taurus]
KM: 0.017 mM for ATP (in Tris buffer, pH 6.7, 200 mM K+) [Bos taurus]; 0.1 mM for ATP (in Pipes buffer, pH 6.7, 200 mM K+) [Bos taurus]; 0.14 mM for acetate (pH 6.7, 200 mM K+) [Bos taurus]; 0.21 mM for CoA [Bos taurus]; 0.22 mM for acetate (CoA, in Tris buffer, pH 8.3, 200 mM K+) [Bos taurus]; 0.28 mM for CoA (in Tris buffer, pH 6.7, 200 mM K+) [Bos taurus]; 0.35 mM for ATP (Tris buffer, pH 8.3, 200 mM K+) [Bos taurus]; 0.65 mM for acetate [Bos taurus]; 0.71 mM for ATP [Bos taurus]; 1.2 mM for CoA (in Pipes buffer, pH 6.7, 200 mM K+) [Bos taurus]
Source tissue: adipose tissue [Rattus norvegicus]; brain [Rattus norvegicus, Bos taurus]; heart [Rattus norvegicus, Bos taurus]; liver [Rattus norvegicus, Oryctolagus cuniculus]
pH optimum: 8 (ATP-diphosphate exchange) [Bos taurus]
Stability: photoinactivation in presence of methylene blue [Oryctolagus cuniculus]

Satyanarayana, T.; Mandel, A.D.; Klein, H.P. Evidence for two immunologically distinct acetyl-coenzyme A synthetases in yeast (1974), Biochim. Biophys. Acta, 341, 396-401.
Organisms: Saccharomyces cerevisiae, Saccharomyces cerevisiae LK2G12
Protein: two immunologically distinct enzyme forms are elaborated under aerobic and under nonaerobic conditions [Saccharomyces cerevisiae]
Substrates and products: ATP + acetate + CoA -> AMP + diphosphate + acetyl-CoA [Saccharomyces cerevisiae, Saccharomyces cerevisiae LK2G12]
Inhibitors (-): aerobic and non-aerobic enzyme form: antibody directed towards one protein precipitated and inhibits the activity of the homologous, but not of the heterologous enzyme [Saccharomyces cerevisiae]

Young, O.A.; Anderson, J.W. The enzymology of short-chain fatty acyl-coenzyme A synthetase from seed of Pinus radiata (1974), Biochem. J., 137, 435-442.
Organisms: Pinus radiata
Substrates and products: ATP + acetate + CoA -> AMP + diphosphate + acetyl-CoA; enzyme catalyzes propanoate-dependent ATP-diphosphate exchange; reaction mechanism of ATP-diphosphate exchange is ordered, ATP is the first substrate to react with the enzyme, and some form of diphosphate is the first product released; enzyme catalyzes acetate-dependent ATP-diphosphate exchange
Activators (+): acetate (required for ATP-diphosphate exchange)
Inhibitors (-): long-chain acyl-CoA compounds (e.g. palmitoyl-CoA, stearoyl-CoA and oleoyl-CoA are potent inhibitors of aerobic enzyme form but not from nonaerobic enzyme form)
Source tissue: seed

Satyanarayana, T.; Klein, H.P. Studies on acetyl-coenzyme A synthetase of yeast: inhibition by long-chain acyl-coenzyme A esters (1973), J. Bacteriol., 115, 600-606.
Organisms: Saccharomyces cerevisiae, Saccharomyces cerevisiae LK2G12
Substrates and products: ATP + acetate + CoA -> AMP + diphosphate + acetyl-CoA [Saccharomyces cerevisiae, Saccharomyces cerevisiae LK2G12]
Inhibitors (-): palmitoyl-CoA [Saccharomyces cerevisiae]
KM: 0.208 mM for acetate [Saccharomyces cerevisiae]; 0.238 mM for CoA [Saccharomyces cerevisiae]
Molecular weight: 58000 Da (gel filtration) [Saccharomyces cerevisiae]
Stability: more than 90% loss of activity in solutions of low ionic strength, for 20 min, at 0-4°C or at room temperature [Saccharomyces cerevisiae]

Londesborough, J.L.; Yuan, S.L.; Webster, L.T. The molecular weight and thiol residues of acetyl-coenzyme A synthetase from ox heart mitochondria (1973), Biochem. J., 133, 23-36.
Organisms: Bos taurus
Substrates and products: ATP + acetate + CoA -> AMP + diphosphate + acetyl-CoA
Inhibitors (-): p-hydroxymercuribenzoate (inhibition is reversible by either CoA or mercaptoethanol)
Localisation: mitochondrion
Source tissue: heart

Preston, G.G.; Wall, J.D.; Emerich, D.W. Purification and properties of acetyl-CoA synthetase from Bradyrhizobium japonicum bacteroids (1990), Biochem. J., 267, 179-183.
Organisms: Bradyrhizobium japonicum
Substrates and products: ADP + acetate + CoA -> AMP + diphosphate + acetyl-CoA (20% of the activity relative to ATP); ATP + acetate + CoA -> AMP + diphosphate + acetyl-CoA; ATP + propanoate + CoA -> AMP + diphosphate + propanoyl-CoA (very poor activity); dATP + acetate + CoA -> dAMP + diphosphate + acetyl-CoA (30% of the activity relative to ATP)
Metals and ions: Ca2+ (Km for CaCl2 is 1.2 mM); Ca2+ (can replace Mg2+ in activation, with 50% of the efficiency relative to MgCl2); Co2+ (can replace Mg2+ in activation, 50% as effective as MgCl2, Km for CoCl2 is 0.2 mM); K+ (KCl increases the activity of the enzyme about 60% at 5 mM and 80% at 20 mM); Mg2+ (required); Mg2+ (inhibition at high concentrations where the metal is present as the free ion); Mg2+ (Km for MgCl2 is 0.3 mM); Mn2+ (can replace Mg2+ in activation); Mn2+ (Km for MnCl2 is 0.5 mM); NH4+ (increases the activity by 30% at 5 mM and 70% at 20 mM)
Inhibitors (-): AMP; dicarbonic acid diethyl ester; diphosphate; FMN; long-chain acyl-CoA compounds (strong); NaCl (concentration of 5-20 mM decrease the activity 20-25%); pyridoxal 5'-phosphate; pyruvate; Short-chain CoA esters
KM: 0.146 mM for acetate; 0.202 mM for CoA; 0.275 mM for ATP; 0.4 mM for ADP; 2.3 mM for dATP
Specific activity: 16.1 µmol/min/mg
Source tissue: bacteroid (from Glycine max L. cv. Williams inoculated with Bradyrhizobium japonicum)
Subunits: dimer (2 * 72000, SDS-PAGE)
Molecular weight: 72000 Da (2 * 72000, SDS-PAGE); 150000 Da (gel filtration)
pH optimum: 8.5
pH range: 7.5-10 (7.5: about 50% of maximal activity, 10.0: about 70% of maximal activity)
Temperature optimum: 50 °C
Thermal stability: 60 °C (5 min, 20% loss of activity)
Stability: ATP and glycerol stabilize during storage at 0-4°C
Storage: 0-4°C, 20 mM Tris/Hcl, pH 8.0, 10 mM ATP, 5 mM MgCl2, 1 mM DTT or 5 mM 2-mercaptoethanol, 20% glycerol, stable for at least 1 month

Jetten, M.S.M.; Stams, A.J.M.; Zehnder, A.J.B. Isolation and characterization of acetyl-coenzyme A synthetase from Methanothrix soehngenii (1989), J. Bacteriol., 171, 5430-5435.
Organisms: Methanothrix soehngenii
Substrates and products: ATP + acetate + CoA -> AMP + diphosphate + acetyl-CoA; ATP + propanoate + CoA -> AMP + diphosphate + propanoyl-CoA (5% of the activity relative to acetate)
Inhibitors (-): diphosphate
KM: 0.048 mM for CoA; 0.86 mM for acetate
Specific activity: 48.3 µmol/min/mg
Subunits: dimer (2 * 73000, SDS-PAGE)
Molecular weight: 73000 Da (2 * 73000, SDS-PAGE); 148000 Da (gel filtration)
pH optimum: 8.5

Focke, M.; Feld, A.; Lichtenthaler, H.K. Allicin, a naturally occuring antibiotic from garlic, specifically inhibits acetyl-CoA synthetase (1990), FEBS Lett., 261, 106-108.
Organisms: Bos taurus, Hordeum vulgare, Saccharomyces cerevisiae
Substrates and products: ATP + acetate + CoA -> AMP + diphosphate + acetyl-CoA [Saccharomyces cerevisiae, Bos taurus, Hordeum vulgare]
Inhibitors (-): Allicin (reversible noncovalent specific inhibitor of acetyl-CoA synthetase) [Bos taurus, Hordeum vulgare, Saccharomyces cerevisiae]
Source tissue: heart [Bos taurus]

Khramtsov, N.V.; Blunt, D.S.; Montelone, B.A.; Upton, S.J. The putative acetyl-CoA synthetase gene of Cryptosporidium parvum and a new conserved protein motif in acetyl-CoA synthetases (1996), J. Parasitol., 82, 423-427.
Organisms: Cryptosporidium parvum
Substrates and products: ATP + acetate + CoA -> AMP + diphosphate + acetyl-CoA

Ishikawa, M.; Fujino, T.; Sakashita, H.; Morikawa, K.; Yamamoto, T. Kinetic properties and structural characterization of highly purified acetyl-CoA synthetase from bovine heart and tissue distribution of the enzyme in rat tissues (1995), Tohoku J. Exp. Med., 175, 55-57.
Organisms: Bos taurus, Rattus norvegicus
Substrates and products: ATP + acetate + CoA -> AMP + diphosphate + acetyl-CoA [Rattus norvegicus, Bos taurus]
KM: 0.14 mM for acetate (CoA) [Bos taurus]; 0.16 mM for acetate [Bos taurus]; 0.25 mM for ATP [Bos taurus]
Source tissue: adipose tissue [Rattus norvegicus]; brain [Rattus norvegicus, Bos taurus]; heart [Rattus norvegicus, Bos taurus]; lung [Rattus norvegicus]; muscle [Rattus norvegicus]
pH optimum: 8.5 [Bos taurus]
Storage: 4°C, 20% w/v glycerol, stable for 1 month [Bos taurus]

Van den Berg, M.A.; de Jong-Gubbels, P.; Kortland, C.J.; van Dijken, J.P.; Pronk, J.T.; Steensma, H.Y. The two acetyl-coenzyme A synthetases of Saccharomyces cerevisiae differ with respect to kinetic properties and transcriptional regulation (1996), J. Biol. Chem., 271, 28953-28959.
Organisms: Saccharomyces cerevisiae
Protein: 2 enzyme forms Acs1p and Acs2p. Under anaerobic glucose-limited conditions only the ACS2 gene is expressed. During carbon-limited growth on glucose, ethanol, and acetate under aerobic conditions both the ACS1 gene and the ACS2 gene are expressed
Natural substrates and products: ATP + acetate + CoA -> ? (enzyme form Acs1p is primarily responsible for acetate activation during gluconeogenic growth. Enzyme form Acs2p is likely to be the major producer of cytosolic acetyl-CoA)
Substrates and products: ATP + acetate + CoA -> AMP + diphosphate + acetyl-CoA

Martinez-Blanco, H.; Reglero, A.; Fenandez-Valverde, M.; Ferrero, M.A.; Moreno, M.A.; Penalva, M.A.; Luengo, J.M. Isolation and characterization of the acetyl-CoA synthetase from Penicillium chrysogenum (1992), J. Biol. Chem., 267, 5474-5481.
Organisms: Aspergillus nidulans, Penicillium chrysogenum
Natural substrates and products: the enzyme can catalyze the activation to their CoA thioesters of some of the side-chain precursors required in Penicillium chrysogenum and Aspergillus nidulans for the production of several penicillins [Aspergillus nidulans, Penicillium chrysogenum]
Substrates and products: ADP + acetate + CoA -> AMP + diphosphate + acetyl-CoA (37% of the activity relative to ATP) [Penicillium chrysogenum]; ATP + acetate + CoA -> AMP + diphosphate + acetyl-CoA [Aspergillus nidulans, Penicillium chrysogenum]; ATP + butyrate + CoA -> AMP + diphosphate + butyryl-CoA (20% of the activity relative to acetate) [Penicillium chrysogenum]; ATP + pentanoate + CoA -> AMP + diphosphate + pentanoyl-CoA (6.7% of the activity relative to acetate) [Penicillium chrysogenum]; ATP + propanoate + CoA -> AMP + diphosphate + propanoyl-CoA (48% of the activity relative to acetate) [Penicillium chrysogenum]; CTP + acetate + CoA -> CMP + diphosphate + acetyl-CoA [Penicillium chrysogenum]; GTP + acetate + CoA -> GMP + diphosphate + acetyl-CoA [Penicillium chrysogenum]; the enzyme can activate many other molecules to acyl-CoA derivatives: hexanoate, 3-hexenoate, heptanoate, octanoate, 3-octenoate, phenylacetate, 2-thiophene acetate, 3-thiophene acetate [Penicillium chrysogenum]; UTP + acetate + CoA -> UMP + diphosphate + acetyl-CoA [Penicillium chrysogenum]
Metals and ions: Mg2+ (required) [Penicillium chrysogenum]; Mn2+ (can replace Mg2+ in activation) [Penicillium chrysogenum]; Mn2+ (64% of the activation relative to Mg2+) [Penicillium chrysogenum]
Activators (+): 2-mercaptoethanol (stimulates) [Penicillium chrysogenum]; DTT (stimulates) [Penicillium chrysogenum]; GSH (stimulates) [Penicillium chrysogenum]
Inhibitors (-): 5,5'-dithiobis(2-nitrobenzoate) [Penicillium chrysogenum]; Hg2+ [Penicillium chrysogenum]; NEM [Penicillium chrysogenum]; Nonidet P40 (weak) [Penicillium chrysogenum]; p-chloromercuribenzoate [Penicillium chrysogenum]; Tween 100 [Penicillium chrysogenum]; Tween 20 [Penicillium chrysogenum]; Tween 80 [Penicillium chrysogenum]; Zn2+ [Penicillium chrysogenum]
KM: 0.18 mM for CoA [Penicillium chrysogenum]; 6.8 mM for acetate [Penicillium chrysogenum]; 17 mM for ATP [Penicillium chrysogenum]
Specific activity: 24 µmol/min/mg [Penicillium chrysogenum]
Source tissue: mycelium [Penicillium chrysogenum]
Subunits: dimer (2 * 70000, SDS-PAGE) [Penicillium chrysogenum]
Molecular weight: 70000 Da (2 * 70000, SDS-PAGE) [Penicillium chrysogenum]; 139000 Da (gel filtration) [Penicillium chrysogenum]
pH optimum: 8 [Penicillium chrysogenum]
pH range: 6-9.7 (6.0: about 45% of maximal activity, 9.7: about 70% of maximal activity) [Penicillium chrysogenum]
Temperature optimum: 37 °C [Penicillium chrysogenum]
Temperature range: 20-50 °C (20°C: about 45% of maximal activity, 50°C: about 30% of maximal activity) [Penicillium chrysogenum]
Stability: particularly sensitive to repeated freezing [Penicillium chrysogenum]
Storage: -20°C, cannot be stored for more than 3 days without a considerable loss of activity [Penicillium chrysogenum]

Knudsen, C.T.; Immerdal, L.; Grunnet, N.; Quistorff, B. Periportal zonation of the cytosolic acetyl-CoA synthetase of male rat liver (1992), Eur. J. Biochem., 204, 359-362.
Organisms: Rattus norvegicus
Protein: male
Substrates and products: ATP + acetate + CoA -> AMP + diphosphate + acetyl-CoA
Localisation: cytosol
Source tissue: liver (1.5fold-2fold higher activity of the enzyme in the periportal zone of the male rat liver compared with the perivenous zone in the fed state, but not in the fasted/refed state)

Roughan, P.G.; Ohlrogge, J.B. On the assay of acetyl-CoA synthetase activity in chloroplasts and leaf extracts (1994), Anal. Biochem., 216, 77-82.
Organisms: Amaranthus sp., Spinacia oleracea, Zea mays, Pisum sativum
Protein: pea [Pisum sativum]
Substrates and products: ATP + acetate + CoA -> AMP + diphosphate + acetyl-CoA [Spinacia oleracea, Pisum sativum, Amaranthus sp., Zea mays]
Inhibitors (-): (NH4)2SO4 [Pisum sativum, Spinacia oleracea]; glycerol (weak) [Pisum sativum, Spinacia oleracea]; Li+ [Pisum sativum, Spinacia oleracea]; sorbitol (weak) [Pisum sativum, Spinacia oleracea]; sucrose [Pisum sativum, Spinacia oleracea]
Localisation: chloroplast [Spinacia oleracea, Pisum sativum, Amaranthus sp., Zea mays]
Source tissue: leaf [Spinacia oleracea, Pisum sativum, Amaranthus sp., Zea mays]

Guranowski, A.; Gunther Sillero, M.A.; Sillero, A. Adenosine 5'-tetraphosphate and adenosine 5'-pentaphosphate are synthesized by yeast acetyl coenzyme A synthetase (1994), J. Bacteriol., 176, 2986-2990.
Organisms: Saccharomyces cerevisiae
Natural substrates and products: may contribute to the adenosine 5'-tetraphosphate synthesis and adenosine 5'-pentaphosphate synthesis during yeast sporulation
Substrates and products: ATP + acetate + CoA -> AMP + diphosphate + acetyl-CoA; ATP + tetrapolyphosphate -> adenosine 5'-pentaphosphate; ATP + tripolyphosphate -> adenosine 5'-tetraphosphate
Activators (+): acetate (stimulates adenosine 5´-tetraphosphate synthesis)
Inhibitors (-): palmitoyl-CoA (noncompetitive with respect to both acetate and CoA , inhibits adenosine 5´-tetraphosphate synthesis)
KM: 0.16 mM for ATP (synthesis of adenosine 5´-tetraphosphate); 1.8 mM for acetyl-CoA; 4.7 mM for tripolyphosphate (synthesis of adenosine 5´-tetraphosphate)
pH optimum: 6.3 (adenosine tetraphosphate synthesis)

Kumari, S.; Tishel, R.; Eisenbach, M.; Wolfe, A.J. Cloning, characterization, and functional expression of acs, the gene which encodes acetyl coenzyme A synthetase in Escherichia coli (1995), J. Bacteriol., 177, 2878-2886.
Organisms: Escherichia coli
Substrates and products: ATP + acetate + CoA -> AMP + diphosphate + acetyl-CoA

Garre, V.; Murillo, F.J.; Torres-Martinez, S. Isolation of the facA (acetyl-CoA synthetase) gene of Phycomyces blakesleeanus (1994), Mol. Gen. Genet., 244, 278-286.
Organisms: Phycomyces blakesleeanus
Substrates and products: ATP + acetate + CoA -> AMP + diphosphate + acetyl-CoA

Khoo, H.G.; Wong, K.P. Acetyl CoA generation and N-acetylation of serotonin (5HT) in the mosquito, Aedes togoi (1994), Insect Biochem. Mol. Biol., 24, 445-451.
Organisms: Aedes togoi
Substrates and products: ATP + acetate + CoA -> AMP + diphosphate + acetyl-CoA
KM: 0.066 mM for acetyl-CoA
Source tissue: pupa (newly-pupated pupae of both sexes)

Biriukov, A.I.; Zhukov, I.; Zhukov, N.; Kopelevich, V.M.; Bulanova, L.N.; Gunar, V.I. Analogs of 3¦-dephospho-CoASH with a phosphodiester bond as substrates of the S-acetylation reaction, catalyzed by acetyl-CoA-synthetase from rabbit myocardium (1993), Bioorg. Khim., 19, 905-911.
Organisms: Oryctolagus cuniculus
Substrates and products: ATP + acetate + CoA -> AMP + diphosphate + acetyl-CoA; 3'-dephospho-CoASH analogues with a phosphodiester bond are not capable of accepting acetate
Inhibitors (-): 3'-Dephospho-CoASH analogues with a phosphodiester bond
Source tissue: myocardium

Klein, H.P.; Jahnke, L. Effects of aeration on formation and localization of the acetyl coenzyme A synthetases of Saccharomyces cerevisiae (1979), J. Bacteriol., 137, 179-184.
Organisms: Saccharomyces cerevisiae
Protein: different isoenzymes are elaborated under aerobic and nonaerobic conditions
Substrates and products: ATP + acetate + CoA -> AMP + diphosphate + acetyl-CoA
Localisation: mitochondrion (aerobic isoenzyme)